Causal activity model. Organism: Danio rerio.

1. activity of rab25a [PMID 33755014]
   is causally upstream of or within regulation of cytokinesis [PMID 33755014]

2. activity of rab25a [PMID 33755014]
   is causally upstream of or within cortical actin cytoskeleton organization [PMID 33755014]

3. activity of rab25a [PMID 33755014]
   is causally upstream of or within regulation of endocytic recycling [PMID 33755014]

4. activity of rab25b [PMID 33755014]
   is causally upstream of or within regulation of cytokinesis [PMID 33755014]

5. activity of rab25b [PMID 33755014]
   is causally upstream of or within cortical actin cytoskeleton organization [PMID 33755014]

6. activity of rab25b [PMID 33755014]
   is causally upstream of or within regulation of endocytic recycling [PMID 33755014]
Other statements:
- cortical actin cytoskeleton organization
- molecular_function
- rab25a
- regulation of cytokinesis
- regulation of endocytic recycling

Gene products: rab25a, rab25b

Model: Regulation of cytokinesis enabled by rab25a and rab25b Drer